MNXR185840: reaction in the MetaNetX namespace

Reaction: acetyl-CoA (MNXM1104266) + acetoacetate (MNXM729595) = acetate (MNXM26)
Not balanced or not checked.

The same reaction in each source database:
- ModelSEED rxn44633: Acetyl-CoA + Acetoacetate = Acetate
